# Ovarian Steroidogenesis (SMP0728344)

Organism: Homo sapiens
Category: Physiological

## Summary
This pathway describes the molecular pathway of steroid synthesis in human ovarian cells, specifically within theca and granulosa cells of the ovary. The process begins when luteinizing hormone (LH) binds to its receptor on the theca cell membrane, activating a G protein complex, which in turn stimulates adenylate cyclase to produce cAMP. The increase in cAMP activates protein kinase A (PKA), which then moves from the cytosol into the nucleus to phosphorylate CREB, a transcription factor. Phosphorylated CREB promotes expression of the StAR (Steroidogenic Acute Regulatory) protein, which is transported to the mitochondria to facilitate cholesterol transfer across mitochondrial membranes, the first step in steroid hormone synthesis. Cholesterol is converted to pregnenolone, which is then processed through a series of enzymatic reactions to form androstenedione in the theca cells. Androstenedione is transported to the granulosa cells, where it is converted into estrone and estradiol, the primary estrogens. These hormones are ultimately secreted into the bloodstream, completing the pathway that links LH stimulation to estrogen production and release.

## Genes in the diagram
PRKACA, PRKACB, PRKACG, STAR, CYP17A1, HSD3B1

## Compounds and other labels in the diagram
17-Hydroxyprogesterone; 17a-Hydroxypregnenolone; Androstenedione; Cholesterol; Dehydroepiandrosterone; Estradiol; Estrone; Hydrogen Ion; NAD; NADH; NADP; NADPH; Oxygen; Phosphate; Pregnenolone; Progesterone; Water

## References
PMID 37315842, PMID 16260720, PMID 38384970, PMID 2244890, PMID 1922095, PMID 2293030, PMID 11230166, PMID 14702039, PMID 12853948